Relations between molecules in a Homo sapiens pathway from PANTHER.
The pairs below are inferred automatically from reactions and complexes. Any citations are for those, not for the pair itself.

GADD45A changes the state of MAP3K4.
IL1R1 changes the state of TAB1, TAB2.
MAP2K4 changes the state of MAPK14 [PMID 7592586, 7693711, 7839144, 7914033, 7997261, 8622669 and 374 more].
MAP3K10 changes the state of MAP2K4.
MAPK11 changes the state of MAPKAPK2 [PMID 8622688, 8626550, 8774846, 8846784, 9169478, 9393975 and 9 more]; MAPKAPK3 [PMID 8622688, 8626550, 8774846, 8846784, 9393975, 11369257 and 5 more]; MEF2B, MEF2C, MEF2D [PMID 9069290, 9858528, 9988769, 10330143, 10805738]; MKNK2; RPS6KA4, RPS6KA5 [PMID 9687510, 9792677, 9873047].
MAPK13 changes the state of EEF2K [PMID 11500363, 12171600, 14709557, 15024086, 18337751, 25670349 and 1 more].
MAPK14 changes the state of MAPKAPK2 [PMID 8622688, 8626550, 8774846, 8846784, 9169478, 9393975 and 43 more]; MAPKAPK3 [PMID 8622688, 8626550, 8774846, 8846784, 9393975, 11369257 and 5 more]; MEF2B [PMID 9069290, 9858528, 9988769, 10330143, 10805738]; MEF2C [PMID 9069290, 9384584, 9858528, 9988769, 10330143, 10805738 and 1 more]; MEF2D [PMID 9069290, 9858528, 9988769, 10330143, 10805738, 16964243 and 45 more]; MKNK1 [PMID 16982703, 17130135, 17590453, 17689282, 18299328, 19574459 and 3 more]; MKNK2 [PMID 18299328]; RPS6KA4 [PMID 9687510, 9792677, 9873047, 10806207, 17429437, 17495961 and 2 more]; RPS6KA5 [PMID 9687510, 9792677, 9873047, 14578350, 15133024, 15522277 and 10 more].
MAPKAPK2 changes the state of HSPB1 [PMID 1332886, 1730670, 7750577, 8626550, 9628874, 10383393 and 136 more].
MAPKAPK3 changes the state of HSPB1 [PMID 1332886, 1730670, 7750577, 8626550, 9628874, 10383393 and 121 more].
MKNK1 changes the state of EIF4E [PMID 7782323, 9155017, 11154262, 11463832, 11606200, 11723111 and 43 more].
MKNK2 changes the state of EIF4E [PMID 7782323, 9155017, 11154262, 11463832, 11606200, 11723111 and 42 more].
TAB1 changes the state of MAP3K7 [PMID 8638164, 9878061, 10702308, 10838074, 11323434, 12609980 and 14 more]; MAPK14.
TAB2 changes the state of MAP3K7 [PMID 8638164, 10702308, 10838074, 11323434, 12609980, 14633987 and 10 more].
TRAF6 changes the state of TAB1 [PMID 8638164, 11460167, 14592977]; TAB2 [PMID 8638164, 11460167, 14592977, 14633987].
MAP2K4 controls phosphorylation of MAPK11 [PMID 11460167, 12217523, 12620219, 14665666].
MAP2K6 controls phosphorylation of MAPK12 [PMID 7693711, 8633070, 8663524, 9430721, 9790884, 10066767 and 39 more]; MAPK13 [PMID 7693711, 8633070, 8663524, 9430721, 10066767, 10201954 and 28 more].
Each of MAP3K10, MAP3K4 controls phosphorylation of MAP2K4.
MAP3K7 controls phosphorylation of MAP2K6 [PMID 8533096, 8622669, 8663074, 8974401, 9362518, 9564042 and 29 more].
MAPK11 controls phosphorylation of ELK1, MEF2B, MEF2D, MKNK1, RPS6KA4; MAPKAPK2 [PMID 8846784, 9169478, 9528766, 10066828]; MAPKAPK3 [PMID 8846784]; MEF2C [PMID 9069290, 9858528]; RPS6KA5 [PMID 9687510].
MAPK13 controls phosphorylation of EEF2K [PMID 11500363, 12171600, 14709557, 15024086, 18337751, 25670349 and 1 more].
MAPK14 controls phosphorylation of ELK1 [PMID 8262053, 8688081, 8887554, 9130707, 10637505, 11145955 and 23 more]; MAPKAPK2 [PMID 8846784, 9169478, 9528766, 10066828, 12171911, 15271996 and 34 more]; MAPKAPK3 [PMID 8846784]; MEF2B; MEF2C [PMID 9069290, 9384584, 9858528, 26660426]; MEF2D [PMID 16964243, 17081983, 18212344, 18491316, 18669648, 18691976 and 40 more]; MKNK1 [PMID 16982703, 17130135, 17590453, 17689282, 18299328, 19574459 and 3 more]; RPS6KA4 [PMID 10806207, 17429437, 17495961, 19933278, 27251275]; RPS6KA5 [PMID 9687510, 14578350, 15133024, 15522277, 15568999, 15728587 and 8 more].
MAPKAPK2 controls phosphorylation of HSPB1 [PMID 1332886, 1730670, 7750577, 8626550, 9628874, 10383393 and 136 more]; SRF [PMID 1547771, 8413226, 10318869, 11859076, 12660819, 12684542 and 7 more].
MAPKAPK3 controls phosphorylation of HSPB1 [PMID 1332886, 1730670, 7750577, 8626550, 9628874, 10383393 and 121 more]; SRF.
Each of MKNK1, MKNK2 controls phosphorylation of EIF4E [PMID 7782323, 9155017, 11154262, 11463832, 11606200, 11723111 and 42 more].
RPS6KA4 controls phosphorylation of ATF1 [PMID 9687510, 11909979, 12414794].
RPS6KA5 controls phosphorylation of ATF1 [PMID 8887554, 9687510, 11335727, 11909979, 12414794, 12660819 and 11 more].
Found in complexes with one another: IL1R1, TRAF6 [PMID 12620219].

Genes (29): ATF1, EEF2K, EIF4E, ELK1, GADD45A, HSPB1, IL1R1, MAP2K4, MAP2K6, MAP3K10, MAP3K4, MAP3K7, MAPK11, MAPK12, MAPK13, MAPK14, MAPKAPK2, MAPKAPK3, MEF2B, MEF2C, MEF2D, MKNK1, MKNK2, RPS6KA4, RPS6KA5, SRF, TAB1, TAB2, TRAF6

Pathway: p38 MAPK pathway